glutaryl-7-aminocephalosporanic-acid acylase
Rhea reaction RHEA:23508

Enzyme classification: EC 3.5.1.93, glutaryl-7-aminocephalosporanic-acid acylase
Equation: (7R)-7-(4-carboxybutanamido)cephalosporanate + H2O = (7R)-7-aminocephalosporanate + glutarate
Participants:
- (7R)-7-(4-carboxybutanamido)cephalosporanate [(7R)-7-(4-carboxylatobutanamido)cephalosporanate]: CHEBI:58693; formula C15H16N2O8S, charge -2; SMILES CC(=O)OCC1=C(C(=O)[O-])N2C(=O)[C@@H](NC(=O)CCCC(=O)[O-])[C@H]2SC1
- H2O [water]: CHEBI:15377; formula H2O, charge 0; SMILES O
- (7R)-7-aminocephalosporanate [7β-aminocephalosporanic acid zwitterion]: CHEBI:58501; formula C10H12N2O5S, charge 0; SMILES CC(=O)OCC1=C(C(=O)[O-])N2C(=O)[C@@H]([NH3+])[C@H]2SC1
- glutarate [glutarate(2−)]: CHEBI:30921; formula C5H6O4, charge -2; SMILES O=C([O-])CCCC(=O)[O-]
Reaction SMILES (left to right): [H][C@]12SCC(COC(C)=O)=C(C(=O)[O-])N1C(=O)[C@H]2NC(=O)CCCC(=O)[O-].[H]O[H]>>[H][C@]12SCC(COC(C)=O)=C(C(=O)[O-])N1C(=O)[C@H]2[NH3+].O=C([O-])CCCC(=O)[O-]
Status: approved, chemically balanced.
Gene Ontology function: GO:0033968 glutaryl-7-aminocephalosporanic-acid acylase activity
Cross-references: MetaCyc 3.5.1.93-RXN; KEGG R07402
Comment: "Isolation of novel Pseudomonas diminuta KAC-1 strain producing glutaryl 7-aminocephalosporanic acid acylase." Kim D.-W., Yoon K.-H. J. Microbiol. 37:200-205(1999)

Enzymes curated in Swiss-Prot (4 proteins, 4 organisms):
- Brevundimonas diminuta (Pseudomonas diminuta): Glutaryl-7-aminocephalosporanic-acid acylase (Q9L5D6)
- Pseudomonas sp. (strain SE83): acyI, Acylase ACY 1 proenzyme (P15557)
- Pseudomonas sp. (strain SY-77): Glutaryl-7-aminocephalosporanic-acid acylase (P07662)
- Pseudomonas sp. (strain V22): acyI, Acylase ACY 1 proenzyme (Q05053)

Literature: PMID:10972935, PMID:11782466, PMID:12680762, PMID:2993240, PMID:11080627
